Level of organisation: Cellular
Cell type: hepatocyte
Component: object glutathione (CHEBI:16856), action abnormal
Upstream events: Down Regulation, GSS and GSTs gene
Downstream events: Hepatotoxicity

Name: Glutathione homeostasis
Key event 1290, AOP-Wiki

Part of:
- Perturbation of cholesterol and glutathione homeostasis leading to hepatotoxicity: Integrated multi-OMICS approach for building AOP (AOP 209, as key event)